A KEGG ortholog group

Reactions catalysed:
1-epi-Valienol 1-phosphate + Nucleoside triphosphate <=> NDP-1-epi-valienol + Diphosphate (R11237)
1,7-Diphospho-1-epi-valienol + Nucleoside triphosphate <=> NDP-1-epi-valienol 7-phosphate + Diphosphate (R11246)
GTP + Valienol 1-phosphate <=> Diphosphate + GDP-valienol (R11402)

Pathways:
Acarbose and validamycin biosynthesis (map00525)
Metabolic pathways (map01100)
Biosynthesis of secondary metabolites (map01110)

Modules:
Acarbose biosynthesis, sedoheptulopyranose-7P => acarbose (M00814)

Functional classification:
Enzymes > 2. Transferases > 2.7  Transferring phosphorus-containing groups > 2.7.7  Nucleotidyltransferases > 2.7.7.91  this ortholog

Name of this ortholog: valienol-1-phosphate guanylyltransferase
KEGG ortholog K20427
Symbol: acbR, vldB
EC: 2.7.7.91

Cross-references:
COG: COG0448

References:
Yang J et al. Nucleotidylation of unsaturated carbasugar in validamycin biosynthesis. Org Biomol Chem 9:438-49 (2011) doi:10.1039/c0ob00475h
